Graphical depiction of the classical map kinase (MAPK) pathway and its proposed signaling cascade in the morula and blastocyst stage embryos
Cytokine supplementation influences bovine embryo transcriptome during the preimplantation period. Katy S McDonald, et al. Reprod Fertil. 2025 Oct;6(4). PMC12579512, F4

Graphical depiction of the classical map kinase (MAPK) pathway and its proposed signaling cascade in the morula and blastocyst stage embryos. At each stage, the genes representing messages that were increased or decreased (FDR < 0.05) in the FLI-supplemented group are indicated. At the morula stage, an increase in FGFR expression leads to an increase in DUSPs, negative regulators of the ERK pathway. The downstream increase in ELK and subsequently FOS drives proliferation and differentiation at this stage. At the blastocyst stage, an increase in endogenous FGF4 drives a signaling cascade characterized by a decrease in both PKA and ERK, possibly driven by the increase in DUSPs at the earlier stage. The decrease in ERK leads to decreased expression of both MNK and MYC, but no difference in CREB or FOS, both of which drive proliferation and differentiation of the cells

Text mining of the figure suggests these Homo sapiens genes: GRB2, MYC, FOS
